TUB1 (SGD:S000004550)
Organism: Saccharomyces cerevisiae S288C
Type: Gene Ontology causal activity model

Annotated activities:
- TUB1 acts in mitotic sister chromatid segregation [mutant phenotype: PMID 16582437]
- TUB1 has no recorded molecular function [no data found: GO_REF:0000015]
- TUB1 acts in nuclear migration along microtubule [mutant phenotype: PMID 16582437]
- TUB1 acts in homologous chromosome segregation [mutant phenotype: PMID 16582437]
Other statements:
- TUB1 (located in cytoplasm) [high throughput direct assay: PMID 22842922]
- TUB1 (located in nuclear periphery) [direct assay: PMID 25817432]
- TUB1 (located in nucleus) [high throughput direct assay: PMID 22842922]
- TUB1 (part of tubulin complex) [direct assay: PMID 9488492]